Text mining of the figure suggests these Homo sapiens genes: TGFB3, ACTB, CFL1, CFL2, ACTA1, TGFB1, TGFB2, SOX9, ACTC1, ACTG2, ROCK2, ACTA2, ROCK1, RHOA, ACTG1, DSTN, LIMK1

Caption: The established pathway of Rho signaling is through ROCK and LIM Kinase to inactivate cofilin, an actin-severing protein. This results in an overall increase in F-actin, which through a series of unknown events leads to changes in matrix gene expression. Based on the observations in this manuscript we present a revised model in which ROCK directly phosphorylates Sox9Ser181, causing increased nuclear localization and enhanced matrix gene expression. Thus, while actin remodeling also occurs upon stimulation of the revised pathway, this is a parallel event to the direct activation of Sox9 by ROCK.
Paper: Rho Kinase-Dependent Sox9 Activation in Chondrocytes. Dominik R. Haudenschild, et al. Arthritis Rheum. ;62(1):191-200. PMC2935318, F6
Pathway figure: Rho Kinase-Dependent Sox9 Activation in Chondrocytes
